EC 2.7.7.79: tRNAHis guanylyltransferase (BRENDA) (part 1 of 2)

Jackman, J.E.; Phizicky, E.M. Identification of critical residues for G-1 addition and substrate recognition by tRNA(His) guanylyltransferase (2008), Biochemistry, 47, 4817-4825.
Organisms: Saccharomyces cerevisiae
Protein: THG1 (P53215)
Natural substrates and products: p-tRNAHis + ATP + GTP -> pppGp-tRNAHis + AMP + diphosphate
Substrates and products: ppp-tRNAHis + GTP -> pppGp-tRNAHis + diphosphate; ppp-tRNALeu + GTP -> ? (the D68A mutation causes a dramatic decrease in the rigorous specificity of Thg1 for tRNAHis. This single alteration enhances the kcat/KM for ppp-tRNALeu by 38-fold relative to that of wild-type Thg1); ppp-tRNAPhe + GTP -> ? (the D68A mutation causes a dramatic decrease in the rigorous specificity of Thg1 for tRNAHis. This single alteration enhances the kcat/KM for ppp-tRNAPhe by nearly 100-fold relative to that of wild-type Thg1)
KM: 0.00016 mM for ppp-tRNAHis (pH 7.5, 22°C, wild-type enzyme); 0.00024 mM for ppp-tRNAHis (pH 7.5, 22°C, mutant enzyme D68A); 0.00041 mM for ppp-tRNAPhe (pH 7.5, 22°C, mutant enzyme D68A); 0.0013 mM for ppp-tRNALeu (pH 7.5, 22°C, mutant enzyme D68A); 0.025 mM for ppp-tRNAPhe (pH 7.5, 22°C, wild-type enzyme)
kcat: 0.00005 s-1 for ppp-tRNALeu (pH 7.5, 22°C, mutant enzyme D68A); 0.00012 s-1 for ppp-tRNAPhe (pH 7.5, 22°C, wild-type enzyme); 0.000172 s-1 for ppp-tRNAPhe (pH 7.5, 22°C, mutant enzyme D68A); 0.00089 s-1 for ppp-tRNAHis (pH 7.5, 22°C, wild-type enzyme); 0.0011 s-1 for ppp-tRNAHis (pH 7.5, 22°C, mutant enzyme D68A)
Variants: D131A (23% of wild-type activity); D153A (poorly expressed. D153A is stable, but its expression is somehow toxic to Escherichia coli. 312% of wild-type G(-1) addition activity. G(-) i.e. the extra nucleotide posttranscriptionally added in position (-1) of tRNA); D47A (54.7% of wild-type G(-1) addition activity. G(-) i.e. the extra nucleotide posttranscriptionally added in position (-1) of tRNA); D68A (59% of wild-type G(-1) addition activity. The mutation causes a dramatic decrease in the rigorous specificity of Thg1 for tRNAHis. This single alteration enhances the kcat/KM for ppp-tRNAPhe by nearly 100-fold relative to that of wild-type Thg1. G(-) i.e. the extra nucleotide posttranscriptionally added in position (-1) of tRNA); D77A (less than 0.1% of wild-type G(-1) addition activity. G(-) i.e. the extra nucleotide posttranscriptionally added in position (-1) of tRNA); E13A (0.1%-1% of wild-type G(-1) addition activity. G(-) i.e. the extra nucleotide posttranscriptionally added in position (-1) of tRNA); E192A (23% of wild-type activity); E75A (105% of wild-type G(-1) addition activity. G(-) i.e. the extra nucleotide posttranscriptionally added in position (-1) of tRNA); E78A (less than 0.1% of wild-type G(-1) addition activity. G(-) i.e. the extra nucleotide posttranscriptionally added in position (-1) of tRNA); G74A (44.4% of wild-type G(-1) addition activity. G(-) i.e. the extra nucleotide posttranscriptionally added in position (-1) of tRNA); H155A (less than 0.1% of wild-type G(-1) addition activity. G(-) i.e. the extra nucleotide posttranscriptionally added in position (-1) of tRNA); K190A (less than 0.1% of wild-type G(-1) addition activity. G(-) i.e. the extra nucleotide posttranscriptionally added in position (-1) of tRNA); K211A (0.1%-1% of wild-type G(-1) addition activity. G(-) i.e. the extra nucleotide posttranscriptionally added in position (-1) of tRNA); K44A (0.1%-1% of wild-type G(-1) addition activity. G(-) i.e. the extra nucleotide posttranscriptionally added in position (-1) of tRNA); K96A (less than 0.1% of wild-type G(-1) addition activity. G(-) i.e. the extra nucleotide posttranscriptionally added in position (-1) of tRNA); N157A (23% of wild-type activity); N161A (0.1%-1% of wild-type G(-1) addition activity. G(-) i.e. the extra nucleotide posttranscriptionally added in position (-1) of tRNA); N201A (less than 0.1% of wild-type G(-1) addition activity. G(-) i.e. the extra nucleotide posttranscriptionally added in position (-1) of tRNA); N46A (22.6% of wild-type G(-1) addition activity. G(-) i.e. the extra nucleotide posttranscriptionally added in position (-1) of tRNA); P45A (62.3% of wild-type G(-1) addition activity. G(-) i.e. the extra nucleotide posttranscriptionally added in position (-1) of tRNA); R133A (0.1%-1% of wild-type G(-1) addition activity. G(-) i.e. the extra nucleotide posttranscriptionally added in position (-1) of tRNA); R150A (0.1%-1% of wild-type G(-1) addition activity. G(-) i.e. the extra nucleotide posttranscriptionally added in position (-1) of tRNA); R27A (0.1%-1% of wild-type G(-1) addition activity. G(-) i.e. the extra nucleotide posttranscriptionally added in position (-1) of tRNA); R93A (0.1%-1% of wild-type G(-1) addition activity. G(-) i.e. the extra nucleotide posttranscriptionally added in position (-1) of tRNA); W113A/I156V (40.1% of wild-type G(-1) addition activity. G(-) i.e. the extra nucleotide posttranscriptionally added in position (-1) of tRNA); Y146A (23% of wild-type activity); Y160A (0.1%-1% of wild-type G(-1) addition activity. G(-) i.e. the extra nucleotide posttranscriptionally added in position (-1) of tRNA); Y202A (poorly expressed, The Y202A variant is present at very low levels in soluble crude extracts and yields nearly undetectable levels of protein after purification, suggesting that this alteration leads to lack of overall stability); Y40A (42.9% of wild-type G(-1) addition activity. G(-) i.e. the extra nucleotide posttranscriptionally added in position (-1) of tRNA)
pH optimum: 7.5 (assay at)
Temperature optimum: 22 °C (assay at room temperature)
Cloning: expression in Escherichia coli
Purification: recombinant enzyme
Names used: Thg1p

Rice, T.S.; Ding, M.; Pederson, D.S.; Heintz, N.H. The highly conserved tRNAHis guanylyltransferase Thg1p interacts with the origin recognition complex and is required for the G2/M phase transition in the yeast Saccharomyces cerevisiae (2005), Eukaryot. Cell, 4, 832-835.
Organisms: Saccharomyces cerevisiae
Protein: THG1 (P53215)
Names used: Thg1p

Gu, W.; Jackman, J.E.; Lohan, A.J.; Gray, M.W.; Phizicky, E.M. tRNAHis maturation: an essential yeast protein catalyzes addition of a guanine nucleotide to the 5' end of tRNAHis (2003), Genes Dev., 17, 2889-2901.
Organisms: Saccharomyces cerevisiae
Protein: THG1 (P53215)
Substrates and products: p-tRNAHis + ATP + GTP -> pppGp-tRNAHis + AMP + diphosphate (specific for tRNAHis. No activity with tRNAPhe. No ATP is required when ppp-tRNAHis is used as a substrate); ppp-tRNAHis + GTP -> pppGp-tRNAHis + diphosphate
Subunits: x * 30000, SDS-PAGE; x * 28000, calculated from sequence
Molecular weight: 28000 Da (x * 28000, calculated from sequence); 30000 Da (x * 30000, SDS-PAGE)
Cloning: expression of His 6-Thg1p in Escherichia coli
Purification: His 6-Thg1p is purified from Escherichia coli
Names used: Thg1p

Pande, S.; Jahn, D.; Söll, D. Histidine tRNA guanylyltransferase from Saccharomyces cerevisiae. I. Purification and physical properties (1991), J. Biol. Chem., 266, 22826-22831.
Organisms: Saccharomyces cerevisiae
Protein: THG1 (P53215)
Natural substrates and products: p-tRNAHis + ATP + GTP -> pppGp-tRNAHis + AMP + diphosphate
Substrates and products: p-tRNAHis + ATP + GTP -> pppGp-tRNAHis + AMP + diphosphate (among all acceptor tRNAs in unfractionatedt RNA only tRNAHis is a substrate for the purified enzyme. tRNA from plant and prokaryotes are better substrates than mammalian and insect tRNAs)
Metals and ions: Co2+ (the requirement for a divalent metal ion can be satisfied by Mg2+, Mn2+, and to a lesser extent by Co2+ and Zn2+. Activity in presence of 10 mM Co2+ is 13% compared to the activity in presence of 10 mM Mg2+); Mg2+ (the requirement for a divalent metal ion can be satisfied by Mg2+, Mn2+, and to a lesser extent by Co2+ and Zn2+. Maximal activity by 10 mM Mg2+); Mn2+ (the requirement for a divalent metal ion can be satisfied by Mg2+, Mn2+, and to a lesser extent by Co2+ and Zn2+. Activity in presence of 10 mM Mn2+ is 70% compared to the activity in presence of 10 mM Mg2+); Zn2+ (the requirement for a divalent metal ion can be satisfied by Mg2+, Mn2+, and to a lesser extent by Co2+ and Zn2+. Activity in presence of 10 mM Zn2+ is 15% compared to the activity in presence of 10 mM Mg2+)
Inhibitors (-): 5,5'-dithiobis(2-nitrobenzoic)acid (progressive loss of activity with increasing amounts of DTNB. Thus, sulfhydryl groups are involved in maintaining the active state of the enzyme or are involved in the mechanism)
Subunits: dimer (2 * 58000, SDS-PAGE)
Molecular weight: 58000 Da (2 * 58000, SDS-PAGE); 120000 Da (gel filtration)
pH range: 8 (assay at)
Temperature optimum: 22 °C (assay at room temperature)
Stability: the enzyme shows a drastically shortened half-life in the absence of divalent metal ions
Names used: histidine tRNA guanylyltransferase

Jahn, D.; Pande, S. Histidine tRNA guanylyltransferase from Saccharomyces cerevisiae. II. Catalytic mechanism (1991), J. Biol. Chem., 266, 22832-22836.
Organisms: Saccharomyces cerevisiae
Protein: THG1 (P53215)
Reaction and mechanism: App-tRNAHis + GTP = pppGp-tRNAHis + AMP ((1b)); p-tRNAHis + ATP + GTP + H2O = pGp-tRNAHis + AMP + 2 diphosphate (overall reaction); p-tRNAHis + ATP = App-tRNAHis + diphosphate ((1a))
Natural substrates and products: p-tRNAHis + ATP + GTP -> pppG-p-tRNAHis + AMP + diphosphate (the extra nucleotide in position -1 of mitochondrial and eukaryotic cytoplasmic tRNAHis molecules is added posttranscriptionally to the 5' end of the tRNA by a histidine-tRNA specific guanylyltransferase)
Substrates and products: p-tRNAHis + ATP + dGTP -> ? (dGTP is almost as efficient as GTP for the guanylylation process. While GDP still serves for the enzymatic reaction, GMP is accepted very poorly by the enzyme); p-tRNAHis + ATP + GDP -> ? (dGTP is almost as efficient as GTP for the guanylylation process. While GDP still serves for the enzymatic reaction, GMP is accepted very poorly by the enzyme); p-tRNAHis + ATP + GTP -> pppGp-tRNAHis + AMP + diphosphate (during the first step ATP is cleaved to AMP and diphosphate creating adenylylated enzyme. In a second step the activated enzyme forms a stable complex with its cognate tRNA substrate. The 5'-phosphate of the tRNA is adenylylated by nucleotide transfer from the adenylylated guanylyltransferase to form A(5')pp(5') at the 5'-end of the tRNA. Finally, the 3'-hydroxyl of GTP adds to the activated 5' terminus of the tRNA with the release of AMP. dGTP is almost as efficient as GTP for the guanylylation process. While GDP still serves for the enzymatic reaction, GMP is accepted very poorly by the enzyme); p-tRNAHis + dATP + GTP -> pppGp-tRNAHis + dAMP + diphosphate (30% of the activity compared to ATP)
Inhibitors (-): ADP (20 mM (7fold excess over ATP), 94% inhibition); AMP (20 mM (7fold excess over ATP), complete inhibition)
Names used: histidine tRNA guanylyltransferase; TGT

Gu, W.; Hurto, R.L.; Hopper, A.K.; Grayhack, E.J.; Phizicky, E.M. Depletion of Saccharomyces cerevisiae tRNA(His) guanylyltransferase Thg1p leads to uncharged tRNAHis with additional m(5)C (2005), Mol. Cell. Biol., 25, 8191-8201.
Organisms: Saccharomyces cerevisiae
Protein: THG1 (P53215)
Names used: Thg1p

Placido, A.; Sieber, F.; Gobert, A.; Gallerani, R.; Giegé, P.; Maréchal-Drouard, L. Plant mitochondria use two pathways for the biogenesis of tRNAHis (2010), Nucleic Acids Res., 38, 7711-7717.
Organisms: Solanum tuberosum
Natural substrates and products: p-tRNAHis + ATP + GTP -> pppGp-tRNAHis + AMP + diphosphate (all tRNAHis possess an essential extra G–1 guanosine residue at their 5' end. This extra guanylate residue can be generated via two different processes. In Escherichia coli and in chloroplasts, the G–1 is genome-encoded and retained during tRNA maturation because of an unusual cleavage of the pre-tRNAHis at the (-1) position by RNase P. In Saccharomyces cerevisiae as well as in Drosophila melanogaster the G–1 is not genome-encoded and must be post-transcriptionally added at the 5' terminus of the nuclear-encoded tRNAHis by a specific tRNAHis guanylyltransferase. In plant mitochondria, although trnH genes possess a G–1 tRNAHis guanylyltransferase activity is present in plant mitochondria)
Substrates and products: p-tRNAHis + ATP + GTP -> pppGp-tRNAHis + AMP + diphosphate
Localisation: mitochondrion
pH optimum: 7.3 (assay at)
Temperature optimum: 37 °C (assay at)

Jackman, J.E.; Phizicky, E.M. tRNAHis guanylyltransferase catalyzes a 3'-5' polymerization reaction that is distinct from G-1 addition (2006), Proc. Natl. Acad. Sci. USA, 103, 8640-8645.
Organisms: Saccharomyces cerevisiae
Natural substrates and products: p-tRNAHis + ATP + GTP -> pppGp-tRNAHis + AMP + diphosphate
Substrates and products: the enzyme also catalyzes 3'-5' extension of a polynucleotude chain by multiple nucleotides. Unlike the addition of G(-1), the reverse polymerisation activity is template-dependent, recognizing G*C WatsonCrick base pairs. Moreover, reverse polymerization is not specific for tRNAHis or for starting at the (-1) position of tRNA, provided that the activated (triphosphorylated) form of the tRNA substrate is used in the assays

Hyde, S.J.; Eckenroth, B.E.; Smith, B.A.; Eberley, W.A.; Heintz, N.H.; Jackman, J.E.; Doublié, S. tRNA(His) guanylyltransferase (THG1), a unique 3'-5' nucleotidyl transferase, shares unexpected structural homology with canonical 5'-3' DNA polymerases (2010), Proc. Natl. Acad. Sci. USA, 107, 20305-20310.
Organisms: Homo sapiens
Protein: THG1L (Q9NWX6)
Metals and ions: Mg2+ (the dGTP-bound crystal structure reveales two bound Mg2+ ions associated with the nucleoside triphosphate. The distance between the two metal ions is 4.3 A. The two hTHG1 aspartates (D29 and D76) coordinate the two divalent metal ions, whereas E77 points away from the metals)
Crystal structure: 2.3 A crystal structure of human THG1 shares structural homology with canonical 5'-3' DNA polymerases and adenylyl/guanylyl cyclases, two enzyme families known to use a two-metal-ion mechanism for catalysis
Names used: THG1

Jackman, J.E.; Phizicky, E.M. tRNAHis guanylyltransferase adds G-1 to the 5' end of tRNAHis by recognition of the anticodon, one of several features unexpectedly shared with tRNA synthetases (2006), RNA, 12, 1007-1014.
Organisms: Saccharomyces cerevisiae
Protein: THG1 (P53215)
Natural substrates and products: p-tRNAHis + ATP + GTP -> pppGp-tRNAHis + AMP + diphosphate (the G(-1) residue is both necessary and sufficient for aminoacylation of tRNA by histidyl-tRNA synthetase in vitro and is required for aminoacylation in vivo)
Substrates and products: p-tRNAHis + ATP + GTP -> pppGp-tRNAHis + AMP + diphosphate (Thg1 is more than 10000-fold more selective for its cognate substrate tRNAHis than for the noncognate substrate tRNAPhe. Alteration of this anticodon in tRNAHis completely abrogates Thg1 activity, and the introduction of this GUG anticodon to tRNAPhe or tRNAGly results in significant Thg1 activity)
KM: 0.0017 mM for p-tRNAHis (pH 7.5, 22°C)
kcat: 0.0122 s-1 for p-tRNAHis (pH 7.5, 22°C)
pH optimum: 7.5 (assay at)
Temperature optimum: 22 °C (assay at)
Names used: THG1

Preston, M.A.; Phizicky, E.M. The requirement for the highly conserved G-1 residue of Saccharomyces cerevisiae tRNAHis can be circumvented by overexpression of tRNAHis and its synthetase (2010), RNA, 16, 1068-1077.
Organisms: Saccharomyces cerevisiae
Protein: THG1 (P53215)
Substrates and products: in vivo Thg1 catalyzes 3'5' polymerization on tRNAHisC73, but not on tRNAHisA73

Smith, B.A.; Jackman, J.E. Saccharomyces cerevisiae Thg1 uses 5-pyrophosphate removal to control addition of nucleotides to tRNA(His.) (2014), Biochemistry, 53, 1380-1391.
Organisms: Saccharomyces cerevisiae
Protein: THG1 (P53215)
Substrates and products: retention of the 5'-triphosphate is correlated with efficient 3'-5' reverse polymerization. The intrinsic rate of removal of diphosphate from the G-1 residue of base-paired tRNAHis substrates is slow. Rates of diphosphate removal depend on the identity of the NTP included in reactions. The GTP 3'-OH is required to stimulate diphosphate removal
Function: physiological function (the diphosphate removal activity under all conditions preferentially acts upon tRNAs containing a U-1:A73 terminating base pair. Although Thg1 can add UTP to create a U:A base pair, it efficiently removes the activated 5'-end from this added nucleotide and effectively terminates subsequent addition reactions. Thg1 exhibits 3'-5' polymerization with some tRNA substrates, but addition of a nucleotide at the -1 position is the preferred reaction)
Names used: THG1

Edvardson, S.; Elbaz-Alon, Y.; Jalas, C.; Matlock, A.; Patel, K.; Labbe, K.; Shaag, A.; Jackman, J.E.; Elpeleg, O. A mutation in the THG1L gene in a family with cerebellar ataxia and developmental delay (2016), Neurogenetics, 17, 219-225.
Organisms: Homo sapiens
Protein: THG1L (Q9NWX6)
Variants: V55A (homozygous mutation identified in three siblings who presented with cerebellar signs, developmental delay, dysarthria, and pyramidal signs and had cerebellar atrophy on brain MRI. A defect in the protein tRNAHis guanylyltransferase activity is excluded in vitro)
Application: medicine (homozygosity for the V55A mutation in THG1L is the cause of an abnormal mitochondrial network in the patient fibroblasts, likely by interfering with THG1L activity towards MFN2)
Names used: THG1L

BRENDA reference 739188
Organisms: Acanthamoeba castellanii
Protein: J9XZJ1, TLP1 (M1ZML3)
Substrates and products: mt-tRNALeuDelta+2 + GTP -> ? + diphosphate (substrate mimics the presumed in vivo substrate for 5'-end repair, in which the two 5'-mismatched nucleotides have been removed and the resulting tRNA transcript begins with G+3. TLP1 and TLP2 catalyse robust addition of the missing 5'-G nucleotides to this substrate)
kcat/KM: 14 mM-1 s-1 for mt-tRNALeuDelta+2 (pH 7.5, 22°C)
Function: physiological function (both isoforms TLP1 and TLP2 lack the ability to catalyze efficient G1 addition to cytosolic tRNAHis in vitro and catalyse template-dependent 3'-5' polymerase activity. Both TLP1 and TLP2 exhibit tRNA repair of 5'-edited mt-tRNAs)
Names used: TLP1; Tlp2

Hyde, S.J.; Rao, B.S.; Eckenroth, B.E.; Jackman, J.E.; Doublie, S. Structural studies of a bacterial tRNA(HIS) guanylyltransferase (Thg1)-like protein, with nucleotide in the activation and nucleotidyl transfer sites (2013), PLoS ONE, 8, e67465.
Organisms: Bacillus thuringiensis serovar israelensis, Bacillus thuringiensis serovar israelensis ATCC 35646
Protein: Q3F0V8 [Bacillus thuringiensis serovar israelensis, Bacillus thuringiensis serovar israelensis ATCC 35646]
Substrates and products: when full-length tRNAHis (lacking the G-1 residue) is used as a substrate, TLP exhibits a strong preference for use of GTP over ATP for 5'-end activation. Product formation is extremely slow in the presence of only ATP. With a 5'-truncated substrate missing the +1 nucleotide, both ATP and GTP are used with relatively equal efficiency for activation [Bacillus thuringiensis serovar israelensis, Bacillus thuringiensis serovar israelensis ATCC 35646]; p-tRNAHis + ATP -> App-tRNAHis + diphosphate [Bacillus thuringiensis serovar israelensis, Bacillus thuringiensis serovar israelensis ATCC 35646]; p-tRNAHis + ATP + GTP -> pppGp-tRNAHis + AMP + diphosphate (product: overall reaction) [Bacillus thuringiensis serovar israelensis, Bacillus thuringiensis serovar israelensis ATCC 35646]
Variants: K43A (the observed rate of adenylylation is decreased by about 10fold, while the rate of guanylylation is virtually unchanged) [Bacillus thuringiensis serovar israelensis]; M158A (no effect on the observed rate of activation) [Bacillus thuringiensis serovar israelensis]; M158N (mutation does not impart the preference for ATP to the enzyme, but it further improves the kinetics for GTP-dependent activation by 10fold relative to the wild-type) [Bacillus thuringiensis serovar israelensis]
Crystal structure: in complex with ATP and with GTP. The enzyme is a tetramer. Catalysis of the 3'-5' reaction with 5'-monophosphorylated tRNA necessitates first an activation step, generating a 5'-adenylylated intermediate prior to a second nucleotidyl transfer step, in which a nucleotide is transferred to the tRNA 5'-end. Distinct binding sites are observed for the nucleotides involved in these two steps [Bacillus thuringiensis serovar israelensis]
Cloning: expression in Escherichia coli [Bacillus thuringiensis serovar israelensis]
Names used: RBTH_06728 [Bacillus thuringiensis serovar israelensis]

Nakamura, A.; Nemoto, T.; Heinemann, I.U.; Yamashita, K.; Sonoda, T.; Komoda, K.; Tanaka, I.; Soell, D.; Yao, M. Structural basis of reverse nucleotide polymerization (2013), Proc. Natl. Acad. Sci. USA, 110, 20970-20975.
Organisms: Candida albicans, Candida albicans ATCC MYA-2876
Protein: THG1 (A0A1D8PQL3) [Candida albicans, Candida albicans ATCC MYA-2876]
Crystal structure: in complex with tRNAHis, ATP and GTP. tRNAHis guanylyltransferase catalyzes reverse (3'-5') nucleotide addition. The directionality of nucleotide polymerization is determined by the orientation of approach of the nucleotide substrate. The tRNA substrate enters the enzyme's active site from the opposite direction (180 degrees flip) compared with similar nucleotide substrates of canonical 5'-3' polymerases, and the finger domains are on opposing sides of the core palm domain. in complexes with ATP and GTP, the adenine base of ATP1 is more deeply embedded into the nucleotide-binding pocket than GTP1 and recognized by hydrogen bonds with the main chain of Asp47, and the side chain of Lys44 interacts directly with ATP1. The base of GTP1 forms hydrogen bonds with the main-chain atoms of Glu43 and Asp47 [Candida albicans]
Names used: THG1 [Candida albicans]

Poehler, M.T.; Roach, T.M.; Betat, H.; Jackman, J.E.; Moerl, M. A temporal order in 5'-and 3'-processing of eukaryotic tRNAHis (2019), Int. J. Mol. Sci., 20, 1384 .
Organisms: Saccharomyces cerevisiae, Saccharomyces cerevisiae ATCC 204508
Protein: THG1 (P53215) [Saccharomyces cerevisiae, Saccharomyces cerevisiae ATCC 204508]
Natural substrates and products: p-tRNAHis + ATP + GTP + H2O -> pGp-tRNAHis + AMP + 2 diphosphate (overall reaction) [Saccharomyces cerevisiae, Saccharomyces cerevisiae ATCC 204508]
Substrates and products: tRNAHis guanylyltransferase clearly prefers a substrate carrying a CCA terminus. The 3'-CCA triplet and a discriminator position A73 act as positive elements for G-1 incorporation, ensuring the fidelity of G-1 addition. On the substrate lacking the CCA-end (tRNAHisDELTACCA), the enzyme is less efficient [Saccharomyces cerevisiae, Saccharomyces cerevisiae ATCC 204508]
Cofactors: ATP [Saccharomyces cerevisiae]
Metals and ions: Mg2+ (required) [Saccharomyces cerevisiae]
KM: analysis of G-1 incorporation on tRNAHis A73C variants with and without 3'-CCA-end shows significant preference of Thg1 for tRNAHis containing the 3'-CCA, both in terms of rate and maximal amount of product formed in the reactions, kinetic analysis [Saccharomyces cerevisiae]
Function: metabolism (in eukaryotes including yeast, both 3'-CCA and 5'-G-1 are added posttranscriptionally by tRNA nucleotidyltransferase and tRNAHis guanylyltransferase, respectively. These two cytosolic enzymes might compete for the same tRNA, but tRNAHis guanylyltransferase clearly prefers a substrate carrying a CCA terminus. Thus, although many tRNA maturation steps can occur in a rather random order, pathway where CCA-addition precedes G-1 incorporation is likely in Saccharomyces cerevisiae. The 3'-CCA triplet and a discriminator position A73 act as positive elements for G-1 incorporation, ensuring the fidelity of G-1 addition. Sequential order of tRNAHis processing, overview. The enzymes do not compete for the substrate. Instead, the differing substrate preferences lead to a sequential order of nucleotide incorporation at 5'- and 3'-ends, resulting in a mature tRNAHis in the cytosol) [Saccharomyces cerevisiae]; physiological function (the tRNAHis guanylyltransferase posttranscriptionally adds a 5'-G-1 from GTP to yeast tRNAHis. The presence of this single G at the -1 position is critical for recognition of tRNAHis by the histidyl-tRNA synthetase (HisRS). Thg1 adds a single G-1 residue across from an A73 discriminator nucleotide, forming an unconventional non-Watson Crick base pair. This unusual 3'-5' nucleotidyltransferase protein is a member of a larger family of Watson Crick-dependent 3'-5' polymerase enzymes that share structural similarity with canonical 5'-3' DNA and RNA polymerases) [Saccharomyces cerevisiae]
Localisation: cytosol [Saccharomyces cerevisiae]
Variants: Saccharomyces cerevisiae tRNAHis transcripts with and without G-1 are generated, carrying a C73 discriminator instead of the wild-type A73 position (tRNAHisDELTAG-1 A73C and tRNAHis+G-1 A73C). Due to the additional base pair G-1/C73, tRNAHis+G-1 A73C carries an extended acceptor stem with a base-paired discriminator position. This situation does not affect CCA-addition catalyzed by the CCA-adding enzyme and results in a similarly efficient CCA incorporation to tRNAHis+G-1 A73C compared to tRNAHisDELTAG-1 A73C. Both tRNAHis substrates with a cytosine at the discriminator position are readily accepted as substrates for CCA-addition, showing comparable band patterns like the wild-type tRNAHis containing an A73. Analysis of G-1 incorporation on tRNAHis A73C variants with and without 3'-CCA-end shows significant preference of Thg1 for tRNAHis containing the 3'-CCA, both in terms of rate and maximal amount of product formed in the reactions, kinetic analysis [Saccharomyces cerevisiae]
Names used: THG1 [Saccharomyces cerevisiae]

Chen, K.; Guo, T.; Li, X.M.; Zhang, Y.M.; Yang, Y.B.; Ye, W.W.; Dong, N.Q.; Shi, C.L.; Kan, Y.; Xiang, Y.H.; Zhang, H.; Li, Y.C.; Gao, J.P.; Huang, X.; Zhao, Q.; Han, B.; Shan, J.X.; Lin, H.X. Translational regulation of plant response to high temperature by a dual-function tRNAHis guanylyltransferase in rice (2019), Mol. Plant, 12, 1123-1142 .
Organisms: Oryza sativa Japonica Group
Protein: A0A0P0WQ58 (cv. TeQing (TQ), cultivated in fields in Shanghai and Hainan)
Natural substrates and products: p-tRNAHis + ATP + GTP + H2O -> pGp-tRNAHis + AMP + 2 diphosphate (overall reaction)
Cofactors: ATP
Metals and ions: Mg2+ (required)
Function: malfunction (an aet1 mutant shows loss of Thg1 enzyme function, leading to reduced aminoacyl-tRNAHis levels and translational efficiency. The mutant plants display slight phenotype changes under normal conditions. The translational status remains unaffected in the aet1 mutant, but the translational efficiency of OsARF19 and OsARF23 is reduced. Moreover, OsARF23 protein levels are obviously decreased in the aet1 mutant under high temperature, implying that AET1 regulates auxin signaling in response to high temperature); yeast two-hybrid assays with the AET1, RACK1A, and eIF3h proteins, and polysome profiling assays; physiological function (translational regulation of plant response to high temperature by a rice dual-function tRNAHis guanylyltransferase AET1, which contributes to the modification of pre-tRNAHis and is required for normal growth under high-temperature conditions in rice. AET1 possibly interacts with both RACK1A and eIF3h in the endoplasmic reticulum. AET1 can directly bind to OsARF mRNAs including the uORFs of OsARF19 and OsARF23, indicating that AET1 is associated with translation regulation. AET1 regulates auxin signaling in response to high temperature. AET1 regulates the environmental temperature response in rice by playing a dual role in tRNA modification and translational control. AET1 modulates auxin signaling through translation regulation associated with tRNA modification under high temperature, molecular mechanism, detailed overview. Under high temperature, AET1 can activate pre-tRNAHis and stabilize tRNA homeostasis. In particular, AET1 interacts with RACK1A and eIF3h and associates with the OsARF19 and OsARF23 mRNAs, which leads to increased translation of these mRNAs and contributes to plant development in response to high temperature)
Localisation: endoplasmic reticulum
Variants: generation of an aet1 mutant, the aet1 mutant is crossed with a japonica variety, Jiahua-1, construction of CRISPR/Cas9 gene-editing constructs for AET1, RACK1A, eIF3h, and OsARF23. The aet1 mutant shows loss of Thg1 enzyme function, leading to reduced aminoacyl-tRNAHis levels and translational efficiency. The mutant plants display slight phenotype changes under normal conditions. In the aet1 mutant, the translation of OsARF19 and OsARF23 mRNAs is downregulated, which results in reduced levels of OsARFs and eventually causes growth arrest
Cloning: gene AET1, cloned from var. TQ, recombinant overexpression in Oryza sativa mediated by Agrobacterium tumefaciens strain EHA105 transformation, quantitative RT-PCR enzyme expression analysis, recombinant expression of His-tagged enzyme in Escherichia coli strain BL21(DE3) pLysS, recombinant expression of MBP-tagged enzyme mutant P382S in Escherichia coli strain Rosetta-gami(DE3)
Purification: recombinnat His-tagged wild-type enzyme from Escherichia coli strain BL21(DE3) pLysS by nickel affinity chromatography, recombinant MBP-tagged enzyme mutant P382S from Escherichia coli strain Rosetta-gami(DE3) by amylose affinity chromatography
Names used: AET1; THG1

Nakamura, A.; Wang, D.; Komatsu, Y. Molecular mechanism of substrate recognition and specificity of tRNAHis guanylyltransferase during nucleotide addition in the 3'-5' direction (2018), RNA, 24, 1583-1593 .
Organisms: Candida albicans, Candida albicans ATCC MYA-2876
Protein: THG1 (A0A1D8PQL3) [Candida albicans, Candida albicans ATCC MYA-2876]
Natural substrates and products: p-tRNAHis + ATP + GTP + H2O -> pGp-tRNAHis + AMP + 2 diphosphate (overall reaction) [Candida albicans, Candida albicans ATCC MYA-2876]
Substrates and products: kinetic analysis and substrate specificity, overview. GTP can be directly conjugated with 5'-triphosphorylated tRNAHis without ATP activation. UTP is a poor substrate. The reaction efficiency of GTP addition is affected by the structure of the opposite base at position 73. No activity with ATP, 8-oxo-GTP, isoGTP, and 8-bromo-GTP instead of GTP. The activity with CTP, 2-aminopurine, 7-deaza-GTP, ITP, and UTP depends on the tRNAHIs substrate identity [Candida albicans, Candida albicans ATCC MYA-2876]; p-tRNAHis + ATP + 2-aminopurine + H2O -> p-2-aminopurine-p-tRNAHis + AMP + 2 diphosphate [Candida albicans, Candida albicans ATCC MYA-2876]; p-tRNAHis + ATP + 5'-triphosphorylated P4 + H2O -> pUp-tRNAHis + AMP + 2 diphosphate (pppP4, neither ATP nor CTP is incorporated onto pppP4) [Candida albicans, Candida albicans ATCC MYA-2876]; p-tRNAHis + ATP + 7-deaza-GTP + H2O -> p-7-deaza-Gp-tRNAHis + AMP + 2 diphosphate [Candida albicans]; p-tRNAHis + ATP + GTP + H2O -> pGp-tRNAHis + AMP + 2 diphosphate (overall reaction, GTP is incorporated at the -1 position opposite the highly conserved A73 residue in eukaryotic tRNAHis) [Candida albicans, Candida albicans ATCC MYA-2876]; p-tRNAHis + ATP + ITP + H2O -> pIp-tRNAHis + AMP + 2 diphosphate (very high activity) [Candida albicans]; p-tRNAHis + ATP + UTP + H2O -> pUp-tRNAHis + AMP + 2 diphosphate (low activity) [Candida albicans]; p-tRNAHisC73 + ATP + 7-deaza-GTP + H2O -> p-7-deaza-Gp-tRNAHisC73 + AMP + 2 diphosphate (T3C73 tRNAHis variant, low activity) [Candida albicans]; p-tRNAHisC73 + ATP + GTP + H2O -> pGp-tRNAHisC73 + AMP + 2 diphosphate (T3C73 tRNAHis variant, slightly reduced activity compared to wild-type T3A73 tRNAHis) [Candida albicans]; p-tRNAHisC73 + ATP + ITP + H2O -> pIp-tRNAHisC73 + AMP + 2 diphosphate (T3C73 tRNAHis variant, low activity) [Candida albicans]; p-tRNAHisG73 + ATP + CTP + H2O -> pCp-tRNAHisG73 + AMP + 2 diphosphate (T3G73 tRNAHis variant, no activity with CTP and wild-type T3A73 tRNAHis) [Candida albicans]; p-tRNAHisG73 + ATP + GTP + H2O -> pGp-tRNAHisG73 + AMP + 2 diphosphate (T3G73 tRNAHis variant, reduced activity compared to wild-type T3A73 tRNAHis) [Candida albicans]; p-tRNAHisG73 + ATP + ITP + H2O -> pIp-tRNAHisG73 + AMP + 2 diphosphate (T3G73 tRNAHis variant, reduced activity compared to wild-type T3A73 tRNAHis) [Candida albicans]; p-tRNAHisU73 + ATP + 2-aminopurine + H2O -> p-2.aminopurine-p-tRNAHisU73 + AMP + 2 diphosphate (T3U73 tRNAHis variant, activity is similar to wild-type T3A73 tRNAHis) [Candida albicans]; p-tRNAHisU73 + ATP + GTP + H2O -> pGp-tRNAHisU73 + AMP + 2 diphosphate (T3U73 tRNAHis variant, reduced activity compared to wild-type T3A73 tRNAHis) [Candida albicans]; p-tRNAHisU73 + ATP + ITP + H2O -> pIp-tRNAHisU73 + AMP + 2 diphosphate (T3U73 tRNAHis variant, low activity) [Candida albicans]
Cofactors: ATP (GTP can be directly conjugated with 5'-triphosphorylated tRNAHis without ATP activation) [Candida albicans]
Metals and ions: Mg2+ (required) [Candida albicans]
KM: kinetic analysis and substrate specificity. Observed rate constants (kobs) of natural NTP or GTP analogues to pppP4 complexed with T3 are measured under single turnover conditions. The reaction efficiency of GTP addition is affected by the structure of the opposite base at position 73, overview [Candida albicans]
kcat: kobs for several substrate analogues, overview [Candida albicans]
Function: molecular mechanism of substrate recognition and specificity of tRNAHis guanylyltransferase during nucleotide addition in the 3'-5' direction [Candida albicans]; physiological function (tRNAHis guanylyltransferase (Thg1) transfers a guanosine triphosphate (GTP) in the 3'-5' direction onto the 5'-terminal of tRNAHis, opposite adenosine at position 73 (A73). The guanosine at the -1 position (G-1) serves as an identity element for histidyl-tRNA synthetase. Construction of a two-stranded tRNAHis molecule composed of a primer and a template strand through division at the D-loop, and evaluation of the structural requirements of the incoming GTP from the incorporation efficiencies of GTP analogues into the two-piece tRNAHis. Nitrogen at position 7 and the 6-keto oxygen of the guanine base are important for G-1 addition, but the 2-amino group is not essential. Substitution of the conserved A73 in tRNAHis reveals that the G-1 addition reaction is more efficient onto the template containing the opposite A73 than onto the template with cytidine (C73) or other bases forming canonical Watson-Crick base-pairing) [Candida albicans]
pH optimum: 7.5 (assay at) [Candida albicans]
Temperature optimum: 25 °C (assay at) [Candida albicans]
Cloning: gene THG1, recombinant overexpression of N-terminally His6-tagged CaThg1 in Escherichia coli strain BL21 (DE3)-pRARE2 [Candida albicans]
Purification: recombinant N-terminally His6-tagged CaThg1 from Escherichia coli strain BL21 (DE3)-pRARE2 by nickel affinity chromatography, dialysis, and ultrafiltration [Candida albicans]
Names used: CaThg1 [Candida albicans]; THG1 [Candida albicans]